Caption: General metabolic pathway of organophosphate pesticides with the neurotoxic mechanism of action. (a) The parent organophosphorothionates bioactivated to highly toxic oxon forms by cytochrome P450 through the removal of sulfur attached to phosphorus and insertion of the oxygen atom (oxidative desulphuration) using the reactive and electrophilic iron–oxo intermediate, detoxified by dearylation to form dialkyl thiophosphates (inactive metabolites) or further hydrolyzed to dialkyl phosphates (inactive metabolites) by paraoxonase-1 (PON1) and carboxylesterase (CE) in phase I. Furthermore, phase II involves conjugative reactions carried out by glutathione transferases (GSTs); N-acetyltransferases (NATs); UDP-glucuronosyltransferase (UGTs); and sulphotransferases (SULTs), UDP-glucuronyltransferases (UGT), sulphotransferases (SULT), N-acetyltransferases (NAT), glutathione S-transferases (GST); and is excreted out through urine in a nontoxic form. (b) The oxon metabolite phosphorylates the hydroxyl group of the serine present in the active site of the enzyme acetylcholinesterase (AChE) causing ACh accumulation in the nerve synapsis [].
Paper: Organophosphorus Pesticides as Modulating Substances of Inflammation through the Cholinergic Pathway. Milton Rafael Camacho-Pérez, et al. Int J Mol Sci. 2022 May;23(9):4523. PMC9104626, F1
Pathway figure: Organophosphorus Pesticides as Modulating Substances of Inflammation through the Cholinergic Pathway
